TM7SF2 (Homo sapiens): relations recorded in Recon X
These relations were computed from reaction records, so a cited paper may support only one of the underlying steps.

TM7SF2 catalyses a step that follows the step catalysed by DHODH [PMID 7419607, 9693067, 10727948]; HADH [PMID 7946524, 11969204, 16784888]; HSD17B10 [PMID 7946524, 11969204, 16784888]; HSD17B4 [PMID 7946524, 11969204, 16784888]; TUBA8 [PMID 7946524, 11969204, 16784888].
TM7SF2 catalyses a step that precedes the step catalysed by MSMO1 [PMID 16784888].
TM7SF2 controls consumption of 4,4-dimethyl-5alpha-cholest-8-en-3beta-ol [PMID 11111101]; 4,4-dimethyl-5alpha-cholesta-8,14,24-trien-3beta-ol [PMID 12618959, 16784888].
TM7SF2 controls production of 14-demethyllanosterol [PMID 12618959, 16784888]; 4,4-dimethyl-5alpha-cholest-8-en-3beta-ol [PMID 11111101].
TM7SF2 controls transport of the chemical orotate [PMID 7419607].